NCF1, neutrophil cytosolic factor 1 (Macaca mulatta)
====================================================

Lipid-related gene in the LIPID MAPS Proteome Database (LMP014397). Gene ID 694207. UniProt F6SL33.

Alternate names: neutrophil cytosolic factor 1;
Map Location: chromosome:3
Similarity: Contains 2 SH3 domains.
KEGG pathways: Chemokine signaling pathway; Fc gamma R-mediated phagocytosis; Leishmaniasis; Leukocyte transendothelial migration; Osteoclast differentiation; Phagosome
GO function: phosphatidylinositol-3,4-bisphosphate binding (IEA); superoxide-generating NADPH oxidase activity (IEA)
GO process: cell proliferation (IEA); cellular defense response (IEA); hydrogen peroxide biosynthetic process (IEA); inflammatory response (IEA); leukotriene metabolic process (IEA); negative regulation of smooth muscle contraction (IEA); neutrophil mediated killing of fungus (IEA); neutrophil mediated killing of gram-positive bacterium (IEA); protein targeting to membrane (IEA); respiratory burst involved in defense response (IEA); response to yeast (IEA); superoxide anion generation (IEA)
GO component: cytosol (IEA); extrinsic component of membrane (IEA); NADPH oxidase complex (IEA)
Domains: NADPH oxidase subunit p47Phox, C-terminal; Neutrophil cytosol factor 1; Phox homologous domain; SH3_domain